MNXR131253: daidzein 7-O-glucoside glucohydrolase

Reaction: daidzein 7-O-beta-D-glucoside (MNXM1108151) + H2O (WATER) = daidzein (MNXM1227) + beta-D-glucose (MNXM1364060) + H(+) (MNXM1)
Mass and charge balanced.
EC numbers: 3.2.1.161 (beta-apiosyl-beta-glucosidase); 3.2.1.21 (beta-glucosidase)

The same reaction in each source database:
- KEGG R13051 (daidzein 7-O-glucoside glucohydrolase): Daidzin + H2O <=> Daidzein + beta-D-Glucose
- Rhea 69683: daidzein 7-O-beta-D-glucoside + H2O = daidzein + beta-D-glucose + H(+)
- SABIO-RK 12349: H2O + Daidzin = beta-D-Glucose + Daidzein
- ModelSEED rxn23867 (RXN-3591.c): H2O + Daidzin = H+ + beta-D-Glucose + Daidzein
